AMP biosynthesis via salvage pathway in Streptococcus pyogenes serotype M28 (strain MGAS6180)

Class: Purine metabolism

Sub-pathway: AMP from ADP
Step 1 of 1: Adenylate kinase, gene adk (M28_Spy0064), UniProt Q48VS8, EC 2.7.4.3
  AMP + ATP = 2 ADP [RHEA:12973]
  Location: Cytoplasm
  Evidence for the pathway: by sequence model

Sub-pathway: AMP from adenine
Step 1 of 1: Adenine phosphoribosyltransferase, gene apt (M28_Spy0708), UniProt Q48TY5, EC 2.4.2.7
  AMP + diphosphate = 5-phospho-alpha-D-ribose 1-diphosphate + adenine [RHEA:16609]
  Location: Cytoplasm
  Evidence for the pathway: by sequence model
